Simplified signaling pathway network where Wnt/Beta-catenin, Notch and Hedgehog pathways, along with critical transcription factors including Bmi-1, c-myc, Slug and Sox9, interact with one another and contribute to the maintenance of MaSC state
Mammary stem cells: angels or demons in mammary gland?. Xueman Chen, et al. Signal Transduct Target Ther. 2017;2:16038. PMC5661614, F3

A simplified signaling pathway network where Wnt/β-catenin, Notch and Hedgehog pathways, along with critical transcription factors including Bmi-1, c-myc, Slug and Sox9, interact with one another and contribute to the maintenance of MaSC state.

Automatic matches of the figure's words to Homo sapiens gene names (unchecked): CTNNB1, SOX9, BMI1
